MNXR132264: subtilisin

Reaction: Benzyloxycarbonyl-Ala-Ala-Leu + 4-nitroaniline = Benzyloxycarbonyl-Ala-Ala-Leu-p-nitroanilide + H2O
Not balanced or not checked.
Compounds:
- Benzyloxycarbonyl-Ala-Ala-Leu (MNXM167170; sabiorkM:29227)
- 4-nitroaniline (MNXM2087; chebi:17064), C6H6N2O2, charge 0, SMILES NC1=CC=C([N+](=O)[O-])C=C1
- Benzyloxycarbonyl-Ala-Ala-Leu-p-nitroanilide (MNXM167171; sabiorkM:29228)
- H2O (WATER; mnx:WATER), H2O, charge 0, SMILES [H]O[H]
EC numbers: 3.4.21.62 (subtilisin)

The same reaction in each source database:
- SABIO-RK 13713: H2O + Benzyloxycarbonyl-Ala-Ala-Leu-p-nitroanilide = 4-Nitroaniline + Benzyloxycarbonyl-Ala-Ala-Leu
